# Gabexate mesilate (JP19)
KEGG drug D01672
Also called: Gabexate mesylate; Arodate (TN)

## Properties
Formula: C16H23N3O4. CH4SO3
Exact mass: 417.1570
Mol weight: 417.48

## Efficacy
Anticoagulant, Proteolytic enzyme inhibitor

## Targets
KLKB1
KLK

## Pathways of the targets
Complement and coagulation cascades (hsa04610)

## Class
Blood modifier agent
DG01950  Antithrombotic agent

## Classification
Therapeutic category of drugs in Japan > 3  Agents affecting metabolism > 39  Other agents affecting metabolism > 399  Miscellaneous > 3999  Others
Drug groups > Blood modifier agent > DG01950  Antithrombotic agent > DG01400  Gabexate
Target-based classification of drugs > Peptidases and inhibitors > Serine peptidases > Chymotrypsin family > KLK
Target-based classification of drugs > Peptidases and inhibitors > Serine peptidases > Chymotrypsin family > KLKB1
Drugs listed in the Japanese Pharmacopoeia > Chemicals

## Comment
Therapeutic category: 3999
Chemical structure group: DG01400
Product (DG01400): D01672<JP>

## Cross-references
CAS: 56974-61-9
PubChem: 7848735
ChEBI: 31641
LigandBox: D01672
J-GLOBAL: J260.413B
